Pathway figure: Reactions catalyzed by chalcone synthase (CHS) and stilbene synthase (STS) to produce naringenin chalcone and resveratrol, respectively
Paper: Impact of Environmental Factors on Stilbene Biosynthesis. Alessio Valletta, et al. Plants (Basel). 2021 Jan;10(1):90. PMC7823792, F4
Possible Homo sapiens genes, matched automatically to the figure's text: TYR, STS, LYST, C2

Caption: Reactions catalyzed by chalcone synthase (CHS) and stilbene synthase (STS) to produce naringenin chalcone and resveratrol, respectively. R = H phenylalanine (Phe); R = OH tyrosine (Tyr). Double arrows indicate multiple steps in the biosynthetic pathway.
